Organism: Cereibacter sphaeroides (strain ATCC 17023 / DSM 158 / JCM 6121 / CCUG 31486 / LMG 2827 / NBRC 12203 / NCIMB 8253 / ATH 2.4.1.) (Rhodobacter sphaeroides)

Member: Magnesium-chelatase 60 kDa subunit, gene bchD (RHOS4_18790), UniProt O34845, EC 6.6.1.1
  protoporphyrin IX + Mg(2+) + ATP + H2O = Mg-protoporphyrin IX + ADP + phosphate + 3 H(+) [RHEA:13961]
Member: Magnesium-chelatase 38 kDa subunit, gene bchI (RHOS4_18780), UniProt O30819, EC 6.6.1.1
  protoporphyrin IX + Mg(2+) + ATP + H2O = Mg-protoporphyrin IX + ADP + phosphate + 3 H(+) [RHEA:13961]
  Function: Involved in bacteriochlorophyll biosynthesis; introduces a magnesium ion into protoporphyrin IX to yield Mg-protoporphyrin IX.
Member: Chlorophyllide reductase 35.5 kDa chain, gene bchX (RHOS4_18680), UniProt Q02431, EC 1.3.7.15
  3-deacetyl-3-vinylbacteriochlorophyllide a + 2 oxidized [2Fe-2S]-[ferredoxin] + ADP + phosphate = chlorophyllide a + 2 reduced [2Fe-2S]-[ferredoxin] + ATP + H2O + H(+) [RHEA:37051]
  bacteriochlorophyllide a + 2 oxidized [2Fe-2S]-[ferredoxin] + ADP + phosphate = 3-acetyl-3-devinylchlorophyllide a + 2 reduced [2Fe-2S]-[ferredoxin] + ATP + H2O + H(+) [RHEA:48944]
  3-deacetyl-3-(1-hydroxyethyl)bacteriochlorophyllide a + 2 oxidized [2Fe-2S]-[ferredoxin] + ADP + phosphate = 3-devinyl-3-(1-hydroxyethyl)chlorophyllide a + 2 reduced [2Fe-2S]-[ferredoxin] + ATP + H2O + H(+) [RHEA:48948]
  Cofactors: [4Fe-4S] cluster
Member: Chlorophyllide reductase subunit Z, gene bchZ (RHOS4_18660), UniProt Q3J1A0, EC 1.3.7.15
  3-deacetyl-3-vinylbacteriochlorophyllide a + 2 oxidized [2Fe-2S]-[ferredoxin] + ADP + phosphate = chlorophyllide a + 2 reduced [2Fe-2S]-[ferredoxin] + ATP + H2O + H(+) [RHEA:37051]
  bacteriochlorophyllide a + 2 oxidized [2Fe-2S]-[ferredoxin] + ADP + phosphate = 3-acetyl-3-devinylchlorophyllide a + 2 reduced [2Fe-2S]-[ferredoxin] + ATP + H2O + H(+) [RHEA:48944]
  3-deacetyl-3-(1-hydroxyethyl)bacteriochlorophyllide a + 2 oxidized [2Fe-2S]-[ferredoxin] + ADP + phosphate = 3-devinyl-3-(1-hydroxyethyl)chlorophyllide a + 2 reduced [2Fe-2S]-[ferredoxin] + ATP + H2O + H(+) [RHEA:48948]
  Function: Converts chlorophylls (Chl) into bacteriochlorophylls (BChl) by reducing ring B of the tetrapyrrole.

Pathway: bacteriochlorophyll biosynthesis (porphyrin-containing compound metabolism) in Cereibacter sphaeroides (strain ATCC 17023 / DSM 158 / JCM 6121 / CCUG 31486 / LMG 2827 / NBRC 12203 / NCIMB 8253 / ATH 2.4.1.) (Rhodobacter sphaeroides).
